MIR3914-1 (Homo sapiens): relations recorded in Comparative Toxicogenomics Database

MIR3914-1 is affected by methylisothiazolinone [PMID 31629900].